iAF1260b: Transport, Outer Membrane
Organism: Escherichia coli str. K-12 substr. MG1655
38 reactions and 20 genes.
The model file names no subsystems; reactions are grouped by the subsystem or pathway that their identifiers have in BiGG, VMH, KEGG or MetaCyc, so a group may be only a fragment of its pathway.

1. 1,4-alpha-D-glucan transport via diffusion (extracellular to periplasm) irreversible (14GLUCANtexi), EC 2.4.1.161
   1,4-alpha-D-glucan [extracellular space] -> 1,4-alpha-D-glucan [periplasm]
   Genes: lamB

2. Aerobactin secretion (to extracellular) (ARBTNtex)
   Aerobactin minus Fe3 [periplasm] + H+ [periplasm] -> Aerobactin minus Fe3 [extracellular space] + H+ [cytosol]

3. Aerobactin transport via ton system (extracellular) (ARBTNtonex)
   Aerobactin [extracellular space] + H+ [periplasm] -> Aerobactin [periplasm] + H+ [cytosol]

4. N-acetylneuraminate transport via diffusion (extracellular to periplasm) (ACNAMtex)
   N-Acetylneuraminate [extracellular space] <-> N-Acetylneuraminate [periplasm]
   Genes: nanC or ompC or ompF

5. Cobinamide transport via ton system (extermal) (CBItonex)
   Cobinamide [extracellular space] + H+ [periplasm] -> Cobinamide [periplasm] + H+ [cytosol]
   Genes: btuB and (exbB and exbD and tonB)

6. Cob(1)alamin transport via ton system (extermal) (CBL1tonex)
   Cob(I)alamin [extracellular space] + H+ [periplasm] -> Cob(I)alamin [periplasm] + H+ [cytosol]
   Genes: (exbB and exbD and tonB) and btuB

7. Coprogen transport via ton system (extracellular) (CPGNtonex)
   Coprogen [extracellular space] + H+ [periplasm] -> Coprogen [periplasm] + H+ [cytosol]
   Genes: fhuE and (tonB and exbD and exbB)

8. Copper transport out via proton antiport (CUt3)
   Cu+ [cytosol] + H+ [extracellular space] -> Cu+ [extracellular space] + H+ [cytosol]
   Genes: cusB and cusF and cusC and cusA

9. Deoxyadenosine transport via diffusion (extracellular to periplasm) (DADNtex)
   Deoxyadenosine [extracellular space] <-> Deoxyadenosine [periplasm]
   Genes: tsx

10. Deoxycytidine transport via diffusion (extracellular to periplasm) (DCYTtex)
   Deoxycytidine [extracellular space] <-> Deoxycytidine [periplasm]
   Genes: tsx

11. Fatty acid (dodecanoate) transport via facilitated irreversible diffusion (extracellular to periplasm) (DDCAtexi)
   Dodecanoate (n-C12:0) [extracellular space] -> Dodecanoate (n-C12:0) [periplasm]
   Genes: fadL

12. Adenosine transport via diffusion (extracellular to periplasm) (ADNtex)
   Adenosine [extracellular space] <-> Adenosine [periplasm]
   Genes: tsx

13. Adenosylcobalimin transport via ton system (extermal) (ADOCBLtonex)
   Adenosylcobalamin [extracellular space] + H+ [periplasm] -> Adenosylcobalamin [periplasm] + H+ [cytosol]
   Genes: btuB and (exbD and tonB and exbB)

14. Deoxyuridine transport via diffusion (extracellular to periplasm) (DURItex)
   Deoxyuridine [extracellular space] <-> Deoxyuridine [periplasm]
   Genes: tsx

15. Ferric-dicitrate transport via ton system (extracellular) (FE3DCITtonex)
   Fe(III)dicitrate [extracellular space] + H+ [periplasm] -> Fe(III)dicitrate [periplasm] + H+ [cytosol]
   Genes: (exbB and exbD and tonB) and fecA

16. Ferric 2,3-dihydroxybenzoylserine transport via ton system (extracellular) (FE3DHBZStonex)
   Ferric 2,3-dihydroxybenzoylserine [extracellular space] + H+ [periplasm] -> Ferric 2,3-dihydroxybenzoylserine [periplasm] + H+ [cytosol]
   Genes: ((exbB and exbD and tonB) and fiu) or ((exbB and exbD and tonB) and cirA)

17. Fe-enterobactin transport via ton system (extracellular) (FEENTERtonex)
   Fe-enterobactin [extracellular space] + H+ [periplasm] -> Fe-enterobactin [periplasm] + H+ [cytosol]
   Genes: fepA and (exbD and tonB and exbB)

18. Fe(III)hydroxamine transport via ton system (extracellular) (FE3HOXtonex)
   Fe(III)hydroxamate [extracellular space] + H+ [periplasm] -> Fe(III)hydroxamate [periplasm] + H+ [cytosol]
   Genes: (exbB and tonB and exbD) and fhuA

19. Ferroxamine transport via ton system (extracellular) (FEOXAMtonex)
   Generic ferrioxamine-Fe-III [extracellular space] + H+ [periplasm] -> Generic ferrioxamine-Fe-III [periplasm] + H+ [cytosol]
   Genes: (exbB and exbD and tonB) and fhuA

20. Ferrichrome transport via ton system (extracellular) (FECRMtonex)
   Ferrichrome [extracellular space] + H+ [periplasm] -> Ferrichrome [periplasm] + H+ [cytosol]
   Genes: (exbB and exbD and tonB) and fhuA

21. Glucose transport via diffusion (extracellular to periplasm) (GLCtex_copy2)
   D-Glucose [extracellular space] -> D-Glucose [periplasm]
   Genes: lamB

22. Guanine transport via diffusion (extracellular to periplasm) (GUAtex)
   Guanine [extracellular space] <-> Guanine [periplasm]
   Genes: tsx

23. Hexadecanoate transport via facilitated irreversible diffusion (extracellular to periplasm) (HDCAtexi)
   Hexadecanoate (n-C16:0) [extracellular space] -> Hexadecanoate (n-C16:0) [periplasm]
   Genes: fadL

24. Hexadecenoate transport via facilitated irreversible diffusion (extracellular to periplasm) (HDCEAtexi)
   Hexadecenoate (n-C16:1) [extracellular space] -> Hexadecenoate (n-C16:1) [periplasm]
   Genes: fadL

25. KDO(2)-lipid IV A transport via vector (periplasm to extracellular) (K2L4Atex)
   KDO(2)-lipid IV(A) [periplasm] -> KDO(2)-lipid IV(A) [extracellular space]

26. Inosine transport via diffusion (extracellular to periplasm) (INStex)
   Inosine [extracellular space] <-> Inosine [periplasm]
   Genes: tsx

27. Myo-inositol phosphate transport via diffusion (extracellular to periplasm) (MINOHPtexi)
   Myo-Inositol hexakisphosphate [extracellular space] -> Myo-Inositol hexakisphosphate [periplasm]

28. Octadecanoate transport via facilitated irreversible diffusion (extracellular to periplasm) (OCDCAtexi)
   Octadecanoate (n-C18:0) [extracellular space] -> Octadecanoate (n-C18:0) [periplasm]
   Genes: fadL

29. Octadecenoate (n-C18:1) transport via facilitated irreversible diffusion (extracellular to periplasm) (OCDCEAtexi)
   Octadecenoate (n-C18:1) [extracellular space] -> Octadecenoate (n-C18:1) [periplasm]
   Genes: fadL

30. Maltohexaose transport via diffusion (extracellular to periplasm) irreversible (MALTHXtexi)
   Maltohexaose [extracellular space] -> Maltohexaose [periplasm]
   Genes: lamB

31. MaltopentaoseMaltotriose transport via diffusion (extracellular to periplasm) irreversible (MALTPTtexi)
   Maltopentaose [extracellular space] -> Maltopentaose [periplasm]
   Genes: lamB

32. Maltotriose transport via diffusion (extracellular to periplasm) irreversible (MALTTRtexi)
   Maltotriose [extracellular space] -> Maltotriose [periplasm]
   Genes: lamB

33. MaltotetraoseMaltotriose transport via diffusion (extracellular to periplasm) irreversible (MALTTTRtexi)
   Maltotetraose [extracellular space] -> Maltotetraose [periplasm]
   Genes: lamB

34. Protoheme transport irreversible out via diffusion (periplasm to extracellular) (PHEMEtiex)
   Protoheme [periplasm] -> Protoheme [extracellular space]

35. MaltoseMaltotriose transport via diffusion (extracellular to periplasm) irreversible (MALTtexi)
   Maltose [extracellular space] -> Maltose [periplasm]
   Genes: lamB

36. Tetradecanoate transport via facilitated irreversible diffusion (extracellular to periplasm) (TTDCAtexi)
   Tetradecanoate (n-C14:0) [extracellular space] -> Tetradecanoate (n-C14:0) [periplasm]
   Genes: fadL

37. Tetradecenoate transport via facilitated irreversible diffusion (extracellular to periplasm) (TTDCEAtexi)
   Tetradecenoate (n-C14:1) [extracellular space] -> Tetradecenoate (n-C14:1) [periplasm]
   Genes: fadL

38. Uridine transport via diffusion (extracellular to periplasm) (URItex)
   Uridine [extracellular space] <-> Uridine [periplasm]
   Genes: tsx

Genes: lamB, nanC, ompC, ompF, btuB, exbB, exbD, tonB, fhuE, cusB, cusF, cusC, cusA, tsx, fadL, fecA, fiu, cirA, fepA, fhuA